# receptor-interacting serine/threonine-protein kinase 4
KEGG ortholog K08848
Symbol: RIPK4
EC: 2.7.11.1

[Diseases]
  Lethal-type popliteal pterygium syndrome (H01931)

[Functional classification]
  KEGG Orthology (KO) > Brite Hierarchies > Protein families: metabolism > Protein kinases
  Enzymes > 2. Transferases > 2.7  Transferring phosphorus-containing groups > 2.7.11  Protein-serine/threonine kinases > 2.7.11.1  non-specific serine/threonine protein kinase
  Protein kinases > Serine/threonine kinases: TKL group > RIPK family [OT]

[Genes in model organisms]
  Homo sapiens (human): RIPK4
  Mus musculus (house mouse): Ripk4
  Rattus norvegicus (rat): Ripk4
  Danio rerio (zebrafish): ripk4

[References]
  Chen L et al. Protein kinase C-associated kinase (PKK), a novel membrane-associated, ankyrin repeat-containing protein kinase. J Biol Chem 276:21737-44 (2001) doi:10.1074/jbc.M008069200
  Meylan E et al. RIP4 (DIK/PKK), a novel member of the RIP kinase family, activates NF-kappa B and is processed during apoptosis. EMBO Rep 3:1201-8 (2002) doi:10.1093/embo-reports/kvf236
